Caption: Working model of convergent pathways to long-lasting phrenic motor facilitation (pMF)The “Q” pathway (left; purple) is elicited by intermittent activation of Gq-coupled metabotropic receptors (e.g., 5-HT2 or α1), followed by PKC activation, new BDNF synthesis, TrkB activation, and activation of ERK MAP kinases (pERK; Ref. ). The mechanism whereby pERK elicits pMF remains unknown but may involve changes in respiratory motoneuron excitability and/or synaptic strength. The “S” pathway (right; green) is elicited by Gs-coupled metabotropic receptors (e.g., 5-HT7 and A2A), PKA activation, new synthesis of an immature TrkB isoform, and downstream signaling via Akt phosphorylation/activation (pAkt; Ref. ). The mechanism whereby pAkt elicits pMF remains unknown but may involve changes in respiratory motoneuron excitability and/or synaptic strength. Although important details distinguish them, the BDNF/TrkB system plays a critical role in both the Q and S pathways to pMF. Other hypoxia-sensitive growth/trophic factors elicit pMF via ERK- and Akt-dependent mechanisms, including VEGF (V pathway) and EPO (E pathway). The biological significance of diverse cellular cascades to pMF remains unclear, but they may impart adaptability as an animal copes with diverse stimuli that differ in (for example) severity, pattern, or cumulative duration (). Regardless, the existence of so many hypoxia-induced pathways gives many options as we attempt to devise repetitive AIH protocols for therapeutic benefit.
Paper: Unexpected Benefits of Intermittent Hypoxia: Enhanced Respiratory and Nonrespiratory Motor Function. E. A. Dale, et al. Physiology (Bethesda). 2014 Jan;29(1):39-48. PMC4073945, F4
Pathway figure: Unexpected Benefits of Intermittent Hypoxia: Enhanced Respiratory and Nonrespiratory Motor Function.
